Data on one enzyme class from the literature (BRENDA) (part 11 of 26)

Inhibitors (-) (continued):
- N'-(3-(4-fluoro-1H-pyrazol-1-yl)-5-methylbenzoyl)benzenesulfonohydrazide; Homo sapiens [Priebbenow 2020]
- N'-(3-(allyloxy)-5-fluorobenzoyl)-2-fluorobenzenesulfonohydrazide; Homo sapiens [Priebbenow 2020]
- N'-(3-(allyloxy)-5-methylbenzoyl)-2-fluorobenzenesulfonohydrazide; Homo sapiens [Priebbenow 2020]
- N'-(3-(allyloxy)benzoyl)-2-fluorobenzenesulfonohydrazide; Homo sapiens [Priebbenow 2020]
- N'-(3-(cyclopentyloxy)benzoyl)-2-fluorobenzenesulfonohydrazide; Homo sapiens [Priebbenow 2020]
- N'-(3-(cyclopentyloxy)benzoyl)benzenesulfonohydrazide; Homo sapiens [Priebbenow 2020]
- N'-(3-(cyclopropylmethoxy)-5-fluorobenzoyl)-2-fluorobenzenesulfonohydrazide; Homo sapiens [Priebbenow 2020]
- N'-(3-(cyclopropylmethoxy)-5-methylbenzoyl)-2-fluorobenzenesulfonohydrazide; Homo sapiens [Priebbenow 2020]
- N'-(3-(cyclopropylmethoxy)benzoyl)-2-fluorobenzenesulfonohydrazide; Homo sapiens [Priebbenow 2020]
- N'-(3-(ethoxymethyl)-5-methylbenzoyl)-2-fluorobenzenesulfonohydrazide; Homo sapiens [Priebbenow 2020]
- N'-(3-(furan-2-yl)-5-methoxybenzoyl)benzenesulfonohydrazide; Homo sapiens [Priebbenow 2020]
- N'-(3-(furan-2-yl)-5-methylbenzoyl)benzenesulfonohydrazide; Homo sapiens [Priebbenow 2020]
- N'-(3-(piperazin-1-yl)benzoyl)benzenesulfonohydrazide; Mus musculus [Leaver 2019]
- N'-(3-(pyridin-2-yl)benzoyl)benzenesulfonohydrazide; Homo sapiens [Priebbenow 2020]
- N'-(3-(pyridin-3-yl)benzoyl)benzenesulfonohydrazide; Mus musculus [Leaver 2019]
- N'-(3-(pyrimidin-2-yl)benzoyl)benzenesulfonohydrazide; Homo sapiens [Priebbenow 2020]
- N'-(3-(pyrimidin-5-yl)benzoyl)benzenesulfonohydrazide; Mus musculus, Homo sapiens [Leaver 2019, Priebbenow 2020]
- N'-(3-(thiazol-2-yl)benzoyl)benzenesulfonohydrazide; Homo sapiens [Priebbenow 2020]
- N'-(3-(thiazol-4-yl)benzoyl)benzenesulfonohydrazide; Homo sapiens [Priebbenow 2020]
- N'-(3-(thiophen-2-yl)benzoyl)benzenesulfonohydrazide; Mus musculus [Leaver 2019]
- N'-(3-(thiophen-3-yl)benzoyl)benzenesulfonohydrazide; Mus musculus [Leaver 2019]
- N'-(3-(trifluoromethoxy)benzoyl)benzenesulfonohydrazide; Homo sapiens [Priebbenow 2020]
- N'-(3-(trifluoromethoxy)benzoyl)naphthalene-2-sulfonohydrazide; Mus musculus [Leaver 2019]
- N'-(3-(trifluoromethyl)benzoyl)benzenesulfonohydrazide; Homo sapiens [Priebbenow 2020]
- N'-(3-(trifluoromethyl)benzoyl)naphthalene-2-sulfonohydrazide; Mus musculus [Leaver 2019]
- N'-(3-acetylbenzoyl)naphthalene-2-sulfonohydrazide; Mus musculus [Leaver 2019]
- N'-(3-aminobenzoyl)naphthalene-2-sulfonohydrazide; Mus musculus [Leaver 2019]
- N'-(3-bromobenzoyl)-2-fluorobenzenesulfonohydrazide; Homo sapiens [Priebbenow 2020]
- N'-(3-butoxybenzoyl)-2-fluorobenzenesulfonohydrazide; Homo sapiens [Priebbenow 2020]
- N'-(3-butoxybenzoyl)benzenesulfonohydrazide; Homo sapiens [Priebbenow 2020]
- N'-(3-chloro-2-fluorobenzoyl)benzenesulfonohydrazide; Mus musculus [Leaver 2019]
- N'-(3-chloro-2-fluorobenzoyl)naphthalene-2-sulfonohydrazide; Mus musculus [Leaver 2019]
- N'-(3-chloro-5-(furan-2-yl)benzoyl)-2-fluorobenzenesulfonohydrazide; Homo sapiens [Priebbenow 2020]
- N'-(3-chloro-5-(furan-2-yl)benzoyl)benzenesulfonohydrazide; Homo sapiens [Priebbenow 2020]
- N'-(3-chloro-5-(thiophen-2-yl)benzoyl)-2-fluorobenzenesulfonohydrazide; Homo sapiens [Priebbenow 2020]
- N'-(3-cyanobenzoyl)naphthalene-2-sulfonohydrazide; Mus musculus [Leaver 2019]
- N'-(3-cyclopropoxy-5-methylbenzoyl)-2-fluorobenzenesulfonohydrazide; Homo sapiens [Priebbenow 2020]
- N'-(3-ethoxy-5-fluorobenzoyl)-2-fluorobenzenesulfonohydrazide; Homo sapiens [Priebbenow 2020]
- N'-(3-ethoxy-5-methoxybenzoyl)-2-fluorobenzenesulfonohydrazide; Homo sapiens [Priebbenow 2020]
- N'-(3-ethoxy-5-methylbenzoyl)-2,3-difluorobenzenesulfonohydrazide; Homo sapiens [Priebbenow 2020]
- N'-(3-ethoxy-5-methylbenzoyl)-2,4-difluorobenzenesulfonohydrazide; Homo sapiens [Priebbenow 2020]
- N'-(3-ethoxy-5-methylbenzoyl)-2,5-difluorobenzenesulfonohydrazide; Homo sapiens [Priebbenow 2020]
- N'-(3-ethoxy-5-methylbenzoyl)-2,6-difluorobenzenesulfonohydrazide; Homo sapiens [Priebbenow 2020]
- N'-(3-ethoxy-5-methylbenzoyl)-2-fluoro-3-methylbenzenesulfonohydrazide; Homo sapiens [Priebbenow 2020]
- N'-(3-ethoxy-5-methylbenzoyl)-2-fluoro-4-methylbenzenesulfonohydrazide; Homo sapiens [Priebbenow 2020]
- N'-(3-ethoxy-5-methylbenzoyl)-2-fluoro-5-methylbenzenesulfonohydrazide; Homo sapiens [Priebbenow 2020]
- N'-(3-ethoxy-5-methylbenzoyl)-2-fluorobenzenesulfonohydrazide; Homo sapiens [Priebbenow 2020]
- N'-(3-ethoxybenzoyl)-2-fluoro-5-methoxybenzenesulfonohydrazide; Homo sapiens [Priebbenow 2020]
- N'-(3-ethoxybenzoyl)-2-fluoro-6-methoxybenzenesulfonohydrazide; Homo sapiens [Priebbenow 2020]
- N'-(3-ethoxybenzoyl)-2-fluorobenzenesulfonohydrazide; Homo sapiens [Priebbenow 2020]
- N'-(3-ethoxybenzoyl)benzenesulfonohydrazide; Homo sapiens [Priebbenow 2020]
- N'-(3-ethoxybenzoyl)naphthalene-2-sulfonohydrazide; Homo sapiens [Priebbenow 2020]
- N'-(3-ethyl-2-fluorobenzoyl)benzenesulfonohydrazide; Mus musculus [Leaver 2019]
- N'-(3-ethyl-2-fluorobenzoyl)naphthalene-2-sulfonohydrazide; Mus musculus [Leaver 2019]
- N'-(3-ethylbenzoyl)-2-fluorobenzenesulfonohydrazide; Homo sapiens [Priebbenow 2020]
- N'-(3-ethylbenzoyl)benzenesulfonohydrazide; Homo sapiens [Priebbenow 2020]
- N'-(3-fluoro-5-(1H-pyrazol-1-yl)benzoyl)benzenesulfonohydrazide; Homo sapiens [Priebbenow 2020]
- N'-(3-fluoro-5-(3-methyl-1H-pyrazol-1-yl)benzoyl)benzenesulfonohydrazide; Homo sapiens [Priebbenow 2020]
- N'-(3-fluoro-5-(4-methyl-1H-pyrazol-1-yl)benzoyl)benzenesulfonohydrazide; Homo sapiens [Priebbenow 2020]
- N'-(3-fluoro-5-(furan-2-yl)benzoyl)benzenesulfonohydrazide; Homo sapiens [Priebbenow 2020]
- N'-(3-fluoro-5-(pyridin-2-yl)benzoyl)benzenesulfonohydrazide; Homo sapiens [Priebbenow 2020]
- N'-(3-fluoro-5-propoxybenzoyl)benzenesulfonohydrazide; Homo sapiens [Priebbenow 2020]
- N'-(3-fluorobenzoyl)naphthalene-2-sulfonohydrazide; Mus musculus [Leaver 2019]
- N'-(3-isobutoxybenzoyl)benzenesulfonohydrazide; Homo sapiens [Priebbenow 2020]
- N'-(3-isopropoxybenzoyl)benzenesulfonohydrazide; Homo sapiens [Priebbenow 2020]
- N'-(3-isopropylbenzoyl)benzenesulfonohydrazide; Homo sapiens [Priebbenow 2020]
- N'-(3-isopropylbenzoyl)naphthalene-2-sulfonohydrazide; Mus musculus [Leaver 2019]
- N'-(3-methoxy-5-(1H-pyrazol-1-yl)benzoyl)-benzenesulfonohydrazide; Homo sapiens [Priebbenow 2020]
- N'-(3-methoxy-5-(1H-pyrazol-1-yl)benzoyl)benzenesulfonohydrazide; Homo sapiens [Priebbenow 2020]
- N'-(3-methoxy-5-(pyridin-2-yl)benzoyl)benzenesulfonohydrazide; Homo sapiens [Priebbenow 2020]
- N'-(3-methoxybenzoyl)naphthalene-2-sulfonohydrazide; Homo sapiens [Priebbenow 2020]
- N'-(3-methoxylbenzoyl)naphthalene-2-sulfonohydrazide; Mus musculus [Leaver 2019]
- N'-(3-methylbenzoyl)benzenesulfonohydrazide; Homo sapiens [Priebbenow 2020]
- N'-(3-phenoxybenzoyl)benzenesulfonohydrazide; Homo sapiens [Priebbenow 2020]
- N'-(3-propoxybenzoyl)benzenesulfonohydrazide; Homo sapiens [Priebbenow 2020]
- N'-(3-propoxybenzoyl)naphthalene-2-sulfonohydrazide; Homo sapiens [Priebbenow 2020]
- N'-(3-propylbenzoyl)benzenesulfonohydrazide; Homo sapiens [Priebbenow 2020]
- N'-(4-(trifluoromethoxy)benzoyl)naphthalene-2-sulfonohydrazide; Mus musculus [Leaver 2019]
- N'-(4-cyanobenzoyl)naphthalene-2-sulfonohydrazide; Mus musculus [Leaver 2019]
- N'-(4-fluoro-5-methyl-[1,1'-biphenyl]-3-carbonyl)-benzenesulfonohydrazide; Mus musculus [Leaver 2019]
- N'-(4-fluoro-[1,1'-biphenyl]-3-carbonyl)-benzenesulfonohydrazide; Mus musculus [Leaver 2019]
- N'-(4-fluorobenzoyl)naphthalene-2-sulfonohydrazide; Mus musculus [Leaver 2019]
- N'-(4-methoxybenzoyl)naphthalene-2-sulfonohydrazide; Mus musculus [Leaver 2019]
- N'-(4-methylbenzoyl)naphthalene-2-sulfonohydrazide; Mus musculus [Leaver 2019]
- N'-(5-(allyloxy)-2-fluoro-3-methylbenzoyl)-benzenesulfonohydrazide; Homo sapiens [Priebbenow 2020]
- N'-(5-(allyloxy)-2-fluoro-3-methylbenzoyl)benzenesulfonohydrazide; Homo sapiens [Priebbenow 2020]
- N'-(5-(allyloxy)-2-fluorobenzoyl)benzenesulfonohydrazide; Homo sapiens [Priebbenow 2020]
- N'-(5-(cyclopropylmethoxy)-2-fluoro-3-methylbenzoyl)-benzenesulfonohydrazide; Homo sapiens [Priebbenow 2020]
- N'-(5-(cyclopropylmethoxy)-2-fluoro-3-methylbenzoyl)benzenesulfonohydrazide; Homo sapiens [Priebbenow 2020]
- N'-(5-(ethoxymethyl)-2-fluoro-3-methylbenzoyl)-benzenesulfonohydrazide; Homo sapiens [Priebbenow 2020]
- N'-(5-(ethoxymethyl)-2-fluoro-3-methylbenzoyl)benzenesulfonohydrazide; Homo sapiens [Priebbenow 2020]
- N'-(5-chloro-4-fluoro-[1,1'-biphenyl]-3-carbonyl)-benzenesulfonohydrazide; Mus musculus [Leaver 2019]
- N'-(5-ethoxy-2-fluoro-3-methylbenzoyl)-2-fluorobenzenesulfonohydrazide; Homo sapiens [Priebbenow 2020]
- N'-(5-ethoxy-2-fluoro-3-methylbenzoyl)naphthalene-2-sulfonohydrazide; Homo sapiens [Priebbenow 2020]
- N'-(5-ethoxy-2-fluorobenzoyl)benzenesulfonohydrazide; Homo sapiens [Priebbenow 2020]
- N'-(5-phenylnicotinoyl)benzenesulfonohydrazide; Mus musculus [Leaver 2019]
- N'-(6-phenylpicolinoyl)benzenesulfonohydrazide; Mus musculus [Leaver 2019]
- N'-([1,1'-biphenyl]-3-carbonyl)-2-fluorobenzenesulfonohydrazide; Homo sapiens [Priebbenow 2020]
- N'-([1,1'-biphenyl]-3-carbonyl)benzenesulfonohydrazide; Mus musculus [Leaver 2019]
- N'-([1,1'-biphenyl]-3-carbonyl)naphthalene-2-sulfonohydrazide; Mus musculus [Leaver 2019]
- N'-(benzenesulfonyl)-2-fluoro-3-methyl-5-(pyridin-2-yl)benzohydrazide; Homo sapiens [Priebbenow 2020]
- N'-(benzenesulfonyl)-2-fluoro-3-methyl-5-(pyrimidin-2-yl)benzohydrazide; Homo sapiens [Priebbenow 2020]
- N'-(benzenesulfonyl)-2-fluoro-3-methyl-5-[(propan-2-yl)oxy]benzohydrazide; Homo sapiens [Priebbenow 2020]
- N'-(benzenesulfonyl)-2-fluoro-5-(pyridazin-4-yl)benzohydrazide (WM-2474); Homo sapiens [Huang 2019]
- N'-(benzenesulfonyl)-2-fluoro-5-(pyrimidin-2-yl)benzohydrazide; Homo sapiens [Priebbenow 2020]
- N'-(benzenesulfonyl)-2-fluoro-5-(pyrimidin-4-yl)benzohydrazide; Homo sapiens [Priebbenow 2020]
- N'-(benzenesulfonyl)-2-fluoro-5-[(prop-2-yn-1-yl)oxy]benzohydrazide; Homo sapiens [Priebbenow 2020]
- N'-(benzenesulfonyl)-3-fluoro-5-(pyrimidin-2-yl)benzohydrazide; Homo sapiens [Priebbenow 2020]
- N'-(benzenesulfonyl)-3-fluorobenzohydrazide; Homo sapiens [Priebbenow 2020]
- N'-(benzenesulfonyl)-3-methoxy-5-(pyrimidin-2-yl)benzohydrazide; Homo sapiens [Priebbenow 2020]
- N'-(benzenesulfonyl)-3-methoxybenzohydrazide; Homo sapiens [Priebbenow 2020]
- N'-(benzenesulfonyl)-3-methyl-5-(pyrimidin-2-yl)benzohydrazide; Homo sapiens [Priebbenow 2020]
- N'-(benzenesulfonyl)-4-fluoro-5-methyl[1,1'-biphenyl]-3-carbohydrazide; Homo sapiens [Priebbenow 2020]
- N'-(benzenesulfonyl)-4-fluoro-5-methyl[1,1'-biphenyl]-3-carbohydrazide (WM-8014); Homo sapiens [Huang 2019]
- N'-(benzenesulfonyl)-5-chloro-4-fluoro[1,1'-biphenyl]-3-carbohydrazide; Homo sapiens [Priebbenow 2020]
- N'-(ethoxy-2-fluoro-3-methylbenzoyl)-benzenesulfonohydrazide; Homo sapiens [Priebbenow 2020]
- N'-(ethoxy-2-fluoro-3-methylbenzoyl)benzenesulfonohydrazide; Homo sapiens [Priebbenow 2020]
- N'-(naphthalen-2-ylsulfonyl)benzohydrazide; Mus musculus [Leaver 2019]
- N'-(naphthalene-2-sulfonyl)benzohydrazide; Homo sapiens [Priebbenow 2020]
- N'-[(3-bromophenyl)sulfonyl]-2-fluorobenzohydrazide; Mus musculus [Leaver 2019]
- N'-[(3-ethylphenyl)sulfonyl]-2-fluorobenzohydrazide; Mus musculus [Leaver 2019]
- N'-[(4-bromophenyl)sulfonyl]-2-fluorobenzohydrazide; Mus musculus [Leaver 2019]
- N'-benzoylbenzenesulfonohydrazide; Mus musculus [Leaver 2019]
- N-(2-fluoro-3-methyl-5-(2H-1,2,3-triazol-2-yl)benzoyl)benzenesulfonohydrazide; Homo sapiens [Priebbenow 2020]
- N-(2-fluoro-3-methyl-5-propoxybenzoyl)-benzenesulfonohydrazide; Homo sapiens [Priebbenow 2020]
- N-(2-fluoro-3-methyl-5-propoxybenzoyl)benzenesulfonohydrazide; Homo sapiens [Priebbenow 2020]
- N-(2-fluoro-4-[[(1-hydroxy-3-methylbenzo[f]quinazolin-9-yl)methyl]amino]benzoyl)-L-glutamic acid; Plasmodium falciparum [Kumar 2017]
- N-(3-[[(2,2-dimethylpropanoyl)oxy]amino]propyl)acetamido-CoA; Homo sapiens [Huang 2019]
- N-(3-aminopropyl)acetamido-CoA; Homo sapiens [Huang 2019]
- N-(3-benzamidobutyl)acetamido-CoA; Homo sapiens [Huang 2019]
- N-(3-benzamidopentyl)acetamido-CoA; Homo sapiens [Huang 2019]
- N-(3-benzamidopropyl)acetamido-CoA; Homo sapiens [Huang 2019]
- N-(4-[[(1-hydroxy-3-methylbenzo[f]quinazolin-9-yl)methyl]amino]cyclohexane-1-carbonyl)-L-glutamic acid; Plasmodium falciparum [Kumar 2017]
- N-(4-[[(2,2-dimethylpropanoyl)oxy]amino]butyl)acetamido-CoA; Homo sapiens [Huang 2019]
- N-(4-[[(2-amino-4-hydroxyquinazolin-6-yl)methyl](formyl)amino]benzoyl)-L-glutamic acid; Plasmodium falciparum [Kumar 2017]
- N-(4-[[(2-amino-4-oxo-3,4-dihydroquinazolin-6-yl)methyl](cyanomethyl)amino]benzoyl)-L-glutamic acid (ZINC29250560); Plasmodium falciparum [Kumar 2017]
- N-(4-[[(2-amino-4-oxo-3,4-dihydroquinazolin-6-yl)methyl](prop-2-yn-1-yl)amino]benzoyl)-L-glutamic acid; Homo sapiens [Huang 2019]
- N-(4-[[(2-amino-4-oxo-3,4-dihydroquinazolin-6-yl)methyl](prop-2-yn-1-yl)amino]benzoyl)-L-glutamic acid (ZINC19217280); Plasmodium falciparum [Kumar 2017]
- N-(4-[[(2-amino-7-methyl-4-oxo-3,4-dihydroquinazolin-6-yl)methyl](prop-2-yn-1-yl)amino]benzoyl)-L-glutamic acid; Plasmodium falciparum [Kumar 2017]
- N-(4-[[4-(2-amino-6-oxo-1,6-dihydropyrimidin-5-yl)benzene-1-sulfonyl]amino]benzoyl)-L-glutamic acid; Plasmodium falciparum [Kumar 2017]
- N-(4-acetyl-2-methyl-3,4-dihydro-2H-1,4-benzothiazine-7-sulfonyl)benzamide; Homo sapiens [Huang 2019]
- N-(4-chloro-3-trifluoromethyl-phenyl)-2-ethoxy-6-pentadecyl-benzamide; Homo sapiens [Huang 2019]
- N-(4-chlorophenyl)-2-(4,6-dimethyl-3-oxo[1,2]thiazolo[5,4-b]pyridin-2(3H)-yl)acetamide; Homo sapiens [Huang 2019]
- N-(4-cyano-3-(trifluoromethyl)phenyl)-2-decyl-6-ethoxybenzamide (inhibits human p300 recombinant enzyme similar to anacardic acid); Homo sapiens [Souto 2008]
- N-(4-cyano-3-(trifluoromethyl)phenyl)-2-ethoxy-6-octylbenzamide (inhibits human p300 recombinant enzyme similar to anacardic acid, moreover this inhibitor induces significant apoptosis at 0.05 nM in U937 leukemia cells); Homo sapiens [Souto 2008]
- N-(5-[[(2,2-dimethylpropanoyl)oxy]amino]pentyl)acetamido-CoA; Homo sapiens [Huang 2019]
- N-[(1S)-1-cyclopropyl-2,2,2-trifluoroethyl]-N-[(4-fluorophenyl)methyl]-2-[(1R)-5-[(methylcarbamoyl)amino]-2',4'-dioxo-2,3-dihydrospiro[indene-1,5'-[1,3]oxazolidin]-3'-yl]acetamide; Homo sapiens [Huang 2019]
- N-[(2-chloro-6-fluorophenyl)methyl]-2-(2,5-dioxo-4-phenyl-4-propylimidazolidin-1-yl)-N-methylacetamide; Homo sapiens [Huang 2019]
- N-[(3S)-5-[[(1S)-3-(5-[[(5S)-5-(3-carbamimidamidopropyl)-3,6-dioxopiperazin-2-yl]methyl]-2-hydroxyphenoxy)-1-carboxypropyl]amino]-3-carboxy-3-hydroxy-5-oxopentanoyl]-L-aspartic acid (NK13650A); Homo sapiens [Huang 2019]
- N-[(4-fluorophenyl)methyl]-2-[(1R)-5-[(methylcarbamoyl)amino]-2',4'-dioxo-2,3-dihydrospiro[indene-1,5'-[1,3]oxazolidin]-3'-yl]-N-[(2S)-1,1,1-trifluoropropan-2-yl]acetamide; Homo sapiens [Liu 2019b]
- N-[(4-fluorophenyl)methyl]-2-[(1R)-5-[(methylcarbamoyl)amino]-2',4'-dioxo-2,3-dihydrospiro[indene-1,5'-[1,3]oxazolidin]-3'-yl]-N-[(2S)-1,1,1-trifluoropropan-2-yl]acetamide (A-485); Homo sapiens [Huang 2019]
- N-[2-(2,5-dimethoxybenzoyl)-3-methyl-1-benzofuran-6-yl]-3,5-dimethoxybenzamide (F2209-0381); Homo sapiens [Huang 2019]
- N-[2-(S-Coenzyme A)acetyl]spermidine amide (strong); Bos taurus [Cullis 1982]
- N-[4-([[(6S)-2-amino-5-methyl-4-oxo-3,4,5,6,7,8-hexahydropteridin-6-yl]methyl]amino)benzoyl]-L-glutamic acid (ZINC34633488); Plasmodium falciparum [Kumar 2017]
- N-[4-[(2-methyl-4-oxo-3,4-dihydroquinazoline-6-sulfonyl)amino]benzoyl]-L-glutamic acid; Plasmodium falciparum [Kumar 2017]
- N-[4-chloro-3-(trifluoromethyl)phenyl]-2-ethoxy-6-tetradecylbenzamide; Homo sapiens [Huang 2019]
- N-[4-cyano-3-(trifluoromethyl)phenyl]-2-ethoxy-6-heptylbenzamide; Homo sapiens [Huang 2019]
- N-[5-[(5-[[5-([4-[(5-[[5-([5-[(5-[[3-(dimethylamino)propyl]carbamoyl]-1-methyl-1H-pyrrol-3-yl)carbamoyl]-1-methyl-1H-pyrrol-3-yl]carbamoyl)-1-methyl-1H-pyrrol-3-yl]carbamoyl]-1-methyl-1H-pyrrol-3-yl)amino]-4-oxobutyl]carbamoyl)-1-methyl-1H-pyrrol-3-yl]carbamoyl]-1-methyl-1H-pyrrol-3-yl)carbamoyl]-1-methyl-1H-pyrrol-3-yl]-4-[(N-[[2-(2-[4-[(4Z)-4-[[5-(2,3-dimethyl-6-nitrophenyl)furan-2-yl]methylidene]-3-methyl-5-oxo-4,5-dihydro-1H-pyrazol-1-yl]benzamido]ethoxy)ethoxy]acetyl]-beta-alanyl)amino]-1-methyl-1H-pyrrole-2-carboxamide; Homo sapiens [Fiorentino 2018]
- N-benzyl-2,4-dimethyl-3,4-dihydro-2H-1,4-benzothiazine-7-sulfonamide; Homo sapiens [Huang 2019]
- N-benzyl-2-methyl-4-(phenylacetyl)-3,4-dihydro-2H-1,4-benzothiazine-7-sulfonamide; Homo sapiens [Huang 2019]
- N-benzyl-4-(chloroacetyl)-2-methyl-3,4-dihydro-2H-1,4-benzothiazine-7-sulfonamide; Homo sapiens [Huang 2019]
- N-benzyl-4-(cyclohexanecarbonyl)-2-methyl-3,4-dihydro-2H-1,4-benzothiazine-7-sulfonamide; Homo sapiens [Huang 2019]
- N-benzyl-4-(cyclopropanecarbonyl)-2-methyl-3,4-dihydro-2H-1,4-benzothiazine-7-sulfonamide; Homo sapiens [Huang 2019]
- N-benzylacetamido-CoA; Homo sapiens [Huang 2019]
- N-ethylmaleimide; Rattus norvegicus, Sus scrofa, Bos taurus [Gallwitz 1972, Kelner 1984, Wiktorowicz 1982, Bohm 1980]
- N-ethylmaleimide (enzyme form A is more sensitive than enzyme form B); Bos taurus [Sures 1980]
- N6-Acetyllysine (competitive); Rattus norvegicus [Wiktorowicz 1981]
- Na+ (160 mM: 50% inhibition); Sus scrofa [Kelner 1984]
- Na+ (competitive against both acetyl-CoA and histones); Bos taurus [Wong 1985]
- Na+ (strong); Artemia salina [Cano 1979]
- naphthoquinone; Homo sapiens [Huang 2019]
- Ni2+; Rattus norvegicus [Wiktorowicz 1982]
- NK13650A; Homo sapiens [Fiorentino 2018]
- NK13650B; Homo sapiens [Fiorentino 2018]
- Nonidet P40; Drosophila melanogaster [Wiegand 1981]
- NSC694616; Homo sapiens [Liu 2019b]
- NU9056; Homo sapiens [Fiorentino 2018]
- NU9056 (causes decreased acetylation level of histone H4 in mammalian cells); Homo sapiens [Rollins 2017]
- p-chloromercuribenzoate; Bos taurus [Libby 1978, Sures 1980]
- p-chloromercuribenzoate (enzyme form B less sensitive than enzyme form A); Saccharomyces cerevisiae [Lopez-Rodas 1985]
- p-chloromercuribenzoate (strongly inhibits activity of enzyme form B, formation of acyl-enzyme complex); Rattus norvegicus [Gallwitz 1972]
- palmatine; Homo sapiens [Huang 2019]
- peptide conjugate Boc-C5-CoA (peptide Boc-C5-CoA, the molecule exploits an additional electron-rich pocket (P2) about 10 A away from the lysine binding pocket (P1). Boc-C5-CoA that shows high affinity for, comprises a CoA moiety which binds to the P1 pocket, a 1,5-pentanediamine linker and a tert-butoxycarbonyl cap, which is accommodated by the P2 pocket. CoA is connected to the N1 of the linker through a carboxymethylene bridge, while the tert-butoxycarbonyl cap protects the N5); Homo sapiens [Fiorentino 2018]
- peptide conjugate H3-CoA-20 (peptide H3-CoA-20 resembles the K14-containing sequence of histone H3, the main substrate of PCAF, R1 is A-P-R-K-Q-L-OH and R2 is G-G-T-S-L-R-A-T-Q-K-T-R-A-NHCH3); Homo sapiens [Fiorentino 2018]
- peptide conjugate H4-K16-CoA (peptide H4-K16-CoA, R1 is K-A-G-G-K-G-L-G-K-G-G-K-G-R-G-S-OCH3 and R2 is R-H-R-K-NH2; peptide H4-K16-CoA, R1 is K-A-G-G-K-G-L-G-K-G-G-K-G-R-G-S-OCH3 and R2 is R-H-R-K-NH2); Homo sapiens [Fiorentino 2018]
- phenylpyrazolocurcumin CTK7A; Homo sapiens [Fiorentino 2018]
- Plumbagin; Homo sapiens [Carradori 2014, Madia 2017, Fiorentino 2018]
- Plumbagin (RTK1, naturally occurring hydroxynaphthoquinone, isolated from Plumbago rosea roots); Mus musculus [Ravindra 2009]
- Plumbagin (RTK1, naturally occurring hydroxynaphthoquinone, isolated from Plumbago rosea roots, inhibits histone acetylation, and induces apoptosis at higher concentrations, it inhibits p300/CBP-mediated acetylation of p53 lysine 373 non-competitively, 25 microM inhibit histidine-tagged recombinant p300 with purified human HeLa core histone as substrate by about 60% compared to control; RTK1, naturally occurring hydroxynaphthoquinone, isolated from Plumbago rosea roots, it does not inhibit PCAF acetylation of p53 lysine 320 in vivo in HEK-293 cells (pretreated with acetylation inducer doxorubicin), but 10, 25, and 50 microM inhibit FLAG-tagged recombinant PCAF in vitro (30°C) with purified human HeLa core histone as substrate); Homo sapiens [Ravindra 2009]
- Polyarginine; Drosophila melanogaster [Wiegand 1981]
- Polyglutamic acid; Drosophila melanogaster [Wiegand 1981]
- polylysine; Drosophila melanogaster [Wiegand 1981]
- potassium phosphate (90 mM); Drosophila melanogaster [Wiegand 1981]
- procyanidin B1; Homo sapiens [Huang 2019]
- procyanidin B2; Homo sapiens [Huang 2019]
- procyanidin B3; Homo sapiens [Huang 2019]
- Prostaglandin A2; Homo sapiens [Huang 2019]
- Prostaglandin B2; Homo sapiens [Huang 2019]
- prostaglandin J2; Homo sapiens [Huang 2019]
- prostaglandin K2; Homo sapiens [Huang 2019]
- protamine; Drosophila melanogaster [Wiegand 1981]
- protein HBZ (HTLV-1 (basic zipper factor, from a human T cell leukemia virus), interacts with HBO1 during pathogenesis and inhibits its acetylation activity to reduce p53-mediated transcription activation of p21/CDKN1A and Gadd45a, and subsequently delays G2-cell cycle arrest); Mus musculus [Lan 2020]
- protein HBZ (HTLV-1 (basic zipper factor, from a human T cell leukemia virus), interacts with HBO1 during pathogenesis and inhibits its acetylation activity to reduce p53-mediated transcription activation of p21/CDKN1A and Gadd45a, and subsequently delays G2-cell cycle arrest. BRPF2 binds to HBO1 on the hinge connecting the NTD and MYST domain, thus it is reasonable to develop BRPF2-mimic peptides or molecules for disrupting HBO1-BRPF2 interaction and subsequently prevent the binding of HBO1 to chromatin); Homo sapiens [Lan 2020]
- PU139; Homo sapiens [Fiorentino 2018]
- RNA; Drosophila melanogaster [Wiegand 1981]
- S-(4-benzylpiperazin-1-yl)(1-oxo)ethyl-CoA; Homo sapiens [Huang 2019]
- S-(piperazin-1-yl)(1-oxo)ethyl-CoA; Homo sapiens [Huang 2019]
- S-(tert-butyl 4-acetylpiperazin-1-yl)(1-oxo)ethyl-CoA; Homo sapiens [Huang 2019]
- Sea urchin sperm chromatin; Bos taurus [Wong 1980]
- siRNA (silencing of enzyme gene); Homo sapiens [Ko 2009]
- sodium 4-[3,5-bis[(E)-2-(4-hydroxy-3-methoxyphenyl)ethenyl]-1H-pyrazol-1-yl]benzoate (CTK7A); Homo sapiens [Huang 2019]
- Spd(N1)-CoA (obtained by linking the polyamine spermidine to CoA using a carboxymethylene bridge); Homo sapiens [Fiorentino 2018]
- spermidine (inhibits histone acetylation at high concentrations, enzyme forms A and B); Rattus norvegicus [Libby 1980]
- spermidine-CoA; Homo sapiens [Huang 2019]
- spinosine; Homo sapiens [Huang 2019]
- taxodione; Homo sapiens [Huang 2019]
- tert-butyl-(3-(2-(naphthalen-2-ylsulfono)hydrazinecarbonyl)-phenyl)carbamate; Mus musculus [Leaver 2019]
- tetradecylidenepropanedioic acid (EML264); Homo sapiens [Huang 2019]
- TH1834 (60% inhibition at 0.5 mM); Homo sapiens [Fiorentino 2018]
- thiazole; Homo sapiens [Huang 2019]
- tridecylidenepropanedioic acid; Homo sapiens [Huang 2019]
- Triton X-100; Drosophila melanogaster [Wiegand 1981]
- Triton X-100 (no inhibition); Zea mays [Eberharter 1996]
- TTK21; Homo sapiens [Fiorentino 2018]
- Valproic acid; Mus musculus [Lamparter 2016]
- venenatine; Homo sapiens [Huang 2019]
- WM-1119; Mus musculus [Leaver 2019]
- WM-8014 (highly potent inhibitor, competitive inhibition with respect to acetyl-CoA); Mus musculus [Leaver 2019]
- Zn2+; Rattus norvegicus [Wiktorowicz 1982]
- Zn2+ (5 mM, enzyme form B); Zea mays [Eberharter 1996]

Ki:
- 0.0000011 mM for [histone H4]-L-lysine12-CoA (at pH 8.0 and 30°C); Homo sapiens [Ngo 2019]
- 0.00001 mM for N-[2-(S-Coenzyme A)acetyl]spermidine amide (below); Bos taurus [Cullis 1982]
- 0.000014 mM for 1-(S-coenzyme A)hex-5-ene; Bos taurus [Cullis 1982]
- 0.00002 mM for Lys-CoA (inhibition of peptide acetylation); Homo sapiens [Karanam 2006]
- 0.000022 mM for [histone H4]-L-lysine5-CoA (at pH 8.0 and 30°C); Homo sapiens [Ngo 2019]
- 0.00044 mM for coenzyme A (PCAF catalytic domain); Homo sapiens [Tanner 2000a]
- 0.00066 mM for acetylated histone H3 peptide (PCAF catalytic domain); Homo sapiens [Tanner 2000a]
- 0.00092 mM for [histone H4]-L-lysine8-CoA (at pH 8.0 and 30°C); Homo sapiens [Ngo 2019]
- 0.0013 mM for 2-(S-coenzyme A)acetic acid thiophenyl ester; Bos taurus [Cullis 1982]
- 0.0025 mM for [histone H4]-L-lysine16-CoA (at pH 8.0 and 30°C); Homo sapiens [Ngo 2019]
- 0.0039 mM for isogarcinol; Homo sapiens [Arif 2009]
- 0.0049 mM for garcinol; Homo sapiens [Arif 2009]
- 0.0051 mM for LTK14; Homo sapiens [Arif 2009]
- 0.0146 mM for CoA (at pH 8.0 and 30°C); Homo sapiens [Ngo 2019]
- 0.0262 mM for Ac-L-Lys(CoA)-NH2 (at pH 8.0 and 30°C); Homo sapiens [Ngo 2019]
- 0.032 mM for 2-(S-coenzyme A)acetic acid; Bos taurus [Cullis 1982]
- 0.037 mM for 2-decyl-6-hydroxybenzoic acid (pH and temperature not specified in the publication); Homo sapiens [Wapenaar 2015]
- 0.057 mM for 5-decyl-2-hydroxybenzoic acid (pH and temperature not specified in the publication); Homo sapiens [Wapenaar 2015]
- 0.064 mM for 2-hydroxy-6-pentadecylbenzoic acid (pH and temperature not specified in the publication); Homo sapiens [Wapenaar 2015]
- 0.079 mM for 2-hydroxy-5-pentadecylbenzoic acid (pH and temperature not specified in the publication); Homo sapiens [Wapenaar 2015]
- 0.157 mM for 2-hydroxy-6-(11-hydroxyundecyl)benzoic acid (pH and temperature not specified in the publication); Homo sapiens [Wapenaar 2015]
- 0.46 mM for C646 (pH and temperature not specified in the publication); Homo sapiens [Fiorentino 2018]
- 1.96 mM for N6-Acetyllysine (complexed with acetyl-CoA, versus histone); Rattus norvegicus [Wiktorowicz 1981]
- 12 mM for (NH4)2SO4 (versus histone); Bos taurus [Wong 1985]
- 175 mM for K+; Sus scrofa [Kelner 1984]
- 2.5 mM for N6-Acetyllysine (complexed with histone, versus acetyl-CoA); Rattus norvegicus [Wiktorowicz 1981]
- 2.77 mM for coenzyme A (complexed with acetyl-CoA, versus histone); Rattus norvegicus [Wiktorowicz 1981]
- 30 mM for Na+ (versus acetyl-CoA); Bos taurus [Wong 1985]
- 34 mM for Na+ (versus histone); Bos taurus [Wong 1985]
- 5.43 mM for coenzyme A; Rattus norvegicus [Wiktorowicz 1981]
- 8 mM for (NH4)2SO4 (versus acetyl-CoA); Bos taurus [Wong 1985]

Enzyme: EC 2.3.1.48: histone acetyltransferase.

References:
[Gallwitz 1972] Gallwitz, D.; Sures, I. Histone acetylation. Purification and properties of three histone-specific acetyltransferases from rat thymus nuclei (1972), Biochim. Biophys. Acta, 263, 315-328.
[Libby 1978] Libby, P.R. Calf liver nuclear N-acetyltransferases. Purification and properties of two enzymes with both spermidine acetyltransferase and histone acetyltransferase activities (1978), J. Biol. Chem., 253, 233-237.
[Libby 1980] Libby, P.R. Rat liver nuclear N-acetyltransferases: separation of two enzymes with both histone and spermidine acetyltransferase activity (1980), Arch. Biochem. Biophys., 203, 384-389.
[Lopez-Rodas 1985] Lopez-Rodas, G.; Perez-Ortin, J.E.; Tordera, V.; Salvador, M.L.; Franco, L. Partial purification and properties of two histone acetyltransferases from the yeast, Saccharomyces cerevisiae (1985), Arch. Biochem. Biophys., 239, 184-190.
[Kelner 1984] Kelner, D.N.; McCarty, K.S. Porcine liver nuclear histone acetyltransferase. Partial purification and basic properties (1984), J. Biol. Chem., 259, 3413-3419.
[Cullis 1982] Cullis, P.M.; Wolfenden, R.; Cousens, L.S.; Alberts, B.M. Inhibition of histone acetylation by N-[2-(S-coenzyme A)acetyl] spermidine amide, a multisubstrate analog (1982), J. Biol. Chem., 257, 12165-12169.
[Wiktorowicz 1981] Wiktorowicz, J.E.; Campos, K.L.; Bonner, J. Substrate and product inhibition initial rate kinetics of histone acetyltransferase (1981), Biochemistry, 20, 1464-1467.
[Wong 1980] Wong, L.J.C. Effect of sea urchin sperm chromatin on histone acetylation (1980), Biochem. Biophys. Res. Commun., 97, 1362-1369.
[Wong 1985] Wong, L.J.; Patton, W.F. Salt inhibition of nuclear histone acetyltransferase from calf thymus (1985), Int. J. Biochem., 17, 123-126.
[Wiktorowicz 1982] Wiktorowicz, J.E.; Bonner, J. Studies on histone acetyltransferase. Partial purification and basic properties (1982), J. Biol. Chem., 257, 12893-12900.
[Wiegand 1981] Wiegand, R.C.; Brutlag, D.L. Histone acetylase from Drosophila melanogaster specific for H4 (1981), J. Biol. Chem., 256, 4578-4583.
[Sures 1980] Sures, I.; Gallwitz, D. Histone-specific acetyltransferases from calf thymus. Isolation, properties, and substrate specificity of three different enzymes (1980), Biochemistry, 19, 943-951.
[Bohm 1980] Bohm, J.; Schlaeger, E.J.; Knippers, R. Acetylation of nucleosomal histones in vitro (1980), Eur. J. Biochem., 112, 353-362.
[Cano 1979] Cano, A.; Pestana, A. Purification and properties of a histone acetyltransferase from Artemia salina, highly efficient with H1 histone (1979), Eur. J. Biochem., 97, 65-72.
[Eberharter 1996] Eberharter, A.; Lechner, T.; Goralik-Schramel, M.; Loidl, P. Purification and characterization of the cytoplasmic histone acetyltransferase B of maize embryos (1996), FEBS Lett., 386, 75-81.
[Tanner 2000a] Tanner, K.G.; Langer, M.R.; Denu, J.M. Kinetic mechanism of human histone acetyltransferase P/CAF (2000), Biochemistry, 39, 11961-11969.
[Karanam 2006] Karanam, B.; Jiang, L.; Wang, L.; Kelleher, N.L.; Cole, P.A. Kinetic and mass spectrometric analysis of p300 histone acetyltransferase domain autoacetylation (2006), J. Biol. Chem., 281, 40292-40301.
[Souto 2008] Souto, J.A.; Conte, M.; Alvarez, R.; Nebbioso, A.; Carafa, V.; Altucci, L.; de Lera, A.R. Synthesis of benzamides related to anacardic acid and their histone acetyltransferase (HAT) inhibitory activities (2008), ChemMedChem, 3, 1435-1442.
[Ravindra 2009] Ravindra, K.C.; Selvi, B.R.; Arif, M.; Reddy, B.A.; Thanuja, G.R.; Agrawal, S.; Pradhan, S.K.; Nagashayana, N.; Dasgupta, D.; Kundu, T.K. Inhibition of lysine acetyltransferase KAT3B/p300 activity by a naturally occurring hydroxynaphthoquinone, plumbagin (2009), J. Biol. Chem., 284, 24453-24464.
[Ko 2009] Ko, M.H.; Puglielli, L. Two endoplasmic reticulum (ER)/ER intermediate compartment-based lysine acetyltransferases post-translationally regulate BACE1 levels (2009), J. Biol. Chem., 284, 2482-2492.
[Arif 2009] Arif, M.; Pradhan, S.K.; Thanuja, G.R.; Vedamurthy, B.M.; Agrawal, S.; Dasgupta, D.; Kundu, T.K. Mechanism of p300 specific histone acetyltransferase inhibition by small molecules (2009), J. Med. Chem., 52, 267-277.
[Wapenaar 2015] Wapenaar, H.; van der Wouden, P.E.; Groves, M.R.; Rotili, D.; Mai, A.; Dekker, F.J. Enzyme kinetics and inhibition of histone acetyltransferase KAT8 (2015), Eur. J. Med. Chem., 105, 289-296.
[Carradori 2014] Carradori, S.; Rotili, D.; De Monte, C.; Lenoci, A.; D'Ascenzio, M.; Rodriguez, V.; Filetici, P.; Miceli, M.; Nebbioso, A.; Altucci, L.; Secci, D.; Mai, A. Evaluation of a large library of (thiazol-2-yl)hydrazones and analogues as histone acetyltransferase inhibitors: enzyme and cellular studies (2014), Eur. J. Med. Chem., 80, 569-578.
[Lan 2020] Lan, R.; Wang, Q. Deciphering structure, function and mechanism of lysine acetyltransferase HBO1 in protein acetylation, transcription regulation, DNA replication and its oncogenic properties in cancer (2020), Cell. Mol. Life Sci., 77, 637-649 .
[Ngo 2019] Ngo, L.; Brown, T.; Zheng, Y.G. Bisubstrate inhibitors to target histone acetyltransferase 1 (2019), Chem. Biol. Drug Des., 93, 865-873 .
[Madia 2017] Madia, V.; Benedetti, R.; Barreca, M.; Ngo, L.; Pescatori, L.; Messore, A.; Pupo, G.; Saccoliti, F.; Valente, S.; Mai, A.; Scipione, L.; Zheng, Y.; Tintori, C.; Botta, M.; Cecchetti, V.; Altucci, L.; Di Santo, R.; Costi, R. Structure-activity relationships on cinnamoyl derivatives as inhibitors of p300 histone acetyltransferase (2017), ChemMedChem, 12, 1359-1368 .
[Kumar 2017] Kumar, A.; Bhowmick, K.; Vikramdeo, K.; Mondal, N.; Subbarao, N.; Dhar, S. Designing novel inhibitors against histone acetyltransferase (HAT  GCN5) of Plasmodium falciparum (2017), Eur. J. Med. Chem., 138, 26-37 .
[Huang 2019] Huang, M.; Huang, J.; Zheng, Y.; Sun, Q. Histone acetyltransferase inhibitors An overview in synthesis, structure-activity relationship and molecular mechanism (2019), Eur. J. Med. Chem., 178, 259-286 .
[Liu 2019b] Liu, R.; Zhang, Z.; Yang, H.; Zhou, K.; Geng, M.; Zhou, W.; Zhang, M.; Huang, X.; Li, Y. Design, synthesis, and biological evaluation of a new class of histone acetyltransferase p300 inhibitors (2019), Eur. J. Med. Chem., 180, 171-190 .
[Fiorentino 2018] Fiorentino, F.; Mai, A.; Rotili, D. Lysine acetyltransferase inhibitors structure-activity relationships and potential therapeutic implications (2018), Future Med. Chem., 10, 1067-1091 .
[Leaver 2019] Leaver, D.; Cleary, B.; Nguyen, N.; Priebbenow, D.; Lagiakos, H.; Sanchez, J.; Xue, L.; Huang, F.; Sun, Y.; Mujumdar, P.; Mudududdla, R.; Varghese, S.; Teguh, S.; Charman, S.; White, K.; Katneni, K.; Cuellar, M.; Strasser, J.; Dahlin, J.; Walters, M. Discovery of benzoylsulfonohydrazides as potent inhibitors of the histone acetyltransferase KAT6A (2019), J. Med. Chem., 62, 7146-7159 .
[Priebbenow 2020] Priebbenow, D.L.; Leaver, D.J.; Nguyen, N.; Cleary, B.; Lagiakos, H.R.; Sanchez, J.; Xue, L.; Huang, F.; Sun, Y.; Mujumdar, P.; Mudududdla, R.; Varghese, S.; Teguh, S.; Charman, S.A.; White, K.L.; Shackleford, D.M.; Katneni, K.; Cuellar, M.; Strasser, J.M.; Dahlin, J.L.; Walters, M.A.; Street, I.P.; Monahan, B.J.; Jarman, K.E.; Jousset Sabroux, H.; Falk, H.; Chung, M.C.; Hermans, S.J.; Downer, N.L.; Parker, M.W.; Voss, A.K.; Thomas, T.; Baell, J.B. Discovery of acylsulfonohydrazide-derived inhibitors of the lysine acetyltransferase, KAT6A, as potent senescence-inducing anti-cancer agents (2020), J. Med. Chem., 63, 4655-4684 .
[Rollins 2017] Rollins, M.; Huard, S.; Morettin, A.; Takuski, J.; Pham, T.T.; Fullerton, M.D.; Cote, J.; Baetz, K. Lysine acetyltransferase NuA4 and acetyl-CoA regulate glucose-deprived stress granule formation in Saccharomyces cerevisiae (2017), PLoS Genet., 13, e1006626 .
[Lamparter 2016] Lamparter, C.; Winn, L. Valproic acid exposure decreases Cbp/p300 protein expression and histone acetyltransferase activity in P19 cells (2016), Toxicol. Appl. Pharmacol., 306, 69-78 .